MNXR106301: Resistance-Nodulation-Cell Division (RND)

Reaction: hydrogencarbonate (MNXM1094693) [side 1] + 2,4-dinitrophenyl-S-glutathione (MNXM1101886) [side 1] + (R)-noradrenaline (MNXM31869) [side 2] = hydrogencarbonate (MNXM1094693) [side 2] + 2,4-dinitrophenyl-S-glutathione (MNXM1101886) [side 2] + (R)-noradrenaline (MNXM31869) [side 1]
Mass and charge balanced. Transport between compartments.
EC numbers: 2.A.60.1.14

The same reaction in each source database:
- BiGG r2486 (Resistance-Nodulation-Cell Division (RND)): Bicarbonate [cytosol] + Norepinephrine [extracellular] + S-glutathionyl-2-4-dinitrobenzene [cytosol] = Bicarbonate [extracellular] + Norepinephrine [cytosol] + S-glutathionyl-2-4-dinitrobenzene [extracellular]
- VMH r2486: Bicarbonate [extracellular] + Norepinephrine [cytosol] + 1-(S-Glutathionyl)-2,4-Dinitrobenzene [extracellular] => Bicarbonate [cytosol] + Norepinephrine [extracellular] + 1-(S-Glutathionyl)-2,4-Dinitrobenzene [cytosol]
